# quinolinate synthase
EC 2.5.1.72
Class: Transferases > Transferring alkyl or aryl groups, other than methyl groups > Transferring alkyl or aryl groups, other than methyl groups (only sub-subclass identified to date)
Systematic name: glycerone phosphate:iminosuccinate alkyltransferase (cyclizing)
Also called: NadA; QS; quinolinate synthetase

## Reaction
* glycerone phosphate + iminosuccinate = pyridine-2,3-dicarboxylate + 2 H2O + phosphate

## Reactions in KEGG
* Quinolinate + 2 H2O + Orthophosphate <=> Iminoaspartate + Glycerone phosphate (R04292)

## Substrates
* glycerone phosphate; iminosuccinate

## Products
* pyridine-2,3-dicarboxylate; H2O; phosphate

## Pathways
* Nicotinate and nicotinamide metabolism (map00760)
* Metabolic pathways (map01100)

## Comment
* An iron-sulfur protein that requires a [4Fe-4S] cluster for activity [1]. Quinolinate synthase catalyses the second step in the de novo biosynthesis of NAD+ from aspartate in some bacteria, with EC 1.4.3.16 (L-aspartate oxidase) catalysing the first step and EC 2.4.2.19 [nicotinate-nucleotide diphosphorylase (carboxylating)] the third step. In Escherichia coli, two of the residues that are involved in the [4Fe-4S] cluster binding appear to undergo reversible disulfide-bond formation that regulates the activity of the enzyme [5].

## Orthologs
* quinolinate synthase (nadA, K03517): Arabidopsis QS; E. coli nadA

## History
* EC 2.5.1.72 created 2008

## References
* Ollagnier-de Choudens S et al. Quinolinate synthetase, an iron-sulfur enzyme in NAD biosynthesis. FEBS Lett 579:3737-43 (2005) PMID:15967443
* Katoh A et al. Early steps in the biosynthesis of NAD in Arabidopsis start with aspartate and occur in the plastid. Plant Physiol 141:851-7 (2006) PMID:16698895
* Sakuraba H et al. Crystal structure of the NAD biosynthetic enzyme quinolinate synthase. J Biol Chem 280:26645-8 (2005) PMID:15937336
* Rousset C et al. The [4Fe-4S] cluster of quinolinate synthase from Escherichia coli: investigation of cluster ligands. FEBS Lett 582:2937-44 (2008) PMID:18674537
* Saunders AH and Booker SJ. Regulation of the activity of Escherichia coli quinolinate synthase by reversible disulfide-bond formation. Biochemistry 47:8467-9 (2008) PMID:18651751
